Ortholog: aspergillopepsin A-like aspartic endopeptidase
KEGG ortholog K28650
Symbol: PEPA
EC: 3.4.23.-
